Drug: Flotufolastat F18 gallium (USAN)
KEGG drug D12606
Also called: Posluma (TN)

Properties
* Formula: C63H96FN12O25Si. Ga
* Exact mass: 1535.5644
* Mol weight: 1538.31

Efficacy
* Diagnostic (prostatic cancer), Radioactive agent

Targets
* FOLH1 (PSMA)

Pathways of the targets
* Folate transport and metabolism (hsa04981)
* Prostate cancer (hsa05215)

Classification
* Anatomical Therapeutic Chemical (ATC) classification > V VARIOUS > V09 DIAGNOSTIC RADIOPHARMACEUTICALS > V09I TUMOUR DETECTION > V09IX Other diagnostic radiopharmaceuticals for tumour detection > V09IX18 Flotufolastat (18F)
* Target-based classification of drugs > Peptidases and inhibitors > Metallo peptidases > Family M28 > FOLH1 (PSMA)
* New drug approvals in the USA [br08319.html] > New molecular entities and new therapeutic biological products
* New drug approvals in the USA, Europe and Japan [br08328.html] > Approval dates by FDA, EMA and PMDA

Comment
* Imaging agent for prostate cancer
* ATC code: V09IX18
* Product: D12606<US>

Cross-references
* CAS: 2305081-64-3
* PubChem: 497621019
* ChEBI: 229675
